Organism: Geobacillus kaustophilus (strain HTA426)

Sub-pathway: AMP from ADP
Step 1 of 1: Adenylate kinase, gene adk (GK0127), UniProt Q5L3R8, EC 2.7.4.3
  AMP + ATP = 2 ADP [RHEA:12973]
  Location: Cytoplasm
  Function: Catalyzes the reversible transfer of the terminal phosphate group between ATP and AMP. Plays an important role in cellular energy homeostasis and in adenine nucleotide metabolism.
  Evidence for the pathway: by sequence model

Sub-pathway: AMP from adenine
Step 1 of 1: Adenine phosphoribosyltransferase, gene apt (GK2579), UniProt Q5KWS2, EC 2.4.2.7
  AMP + diphosphate = 5-phospho-alpha-D-ribose 1-diphosphate + adenine [RHEA:16609]
  Location: Cytoplasm
  Evidence for the pathway: by sequence model

Pathway: AMP biosynthesis via salvage pathway (purine metabolism) in Geobacillus kaustophilus (strain HTA426).
